One subsystem of iCN718, a genome-scale metabolic model of Acinetobacter baumannii AYE: 1 reaction and 24 genes.

reaction | equation | compartment | EC | gene rule | PMID
PENDECACID | ATP C10H12N5O13P3 + 7 CoA + 6 FAD + 6 NAD+ + Pentadecanoic acid -> 6 Acetyl-CoA + AMP C10H12N5O7P + 6 FADH2 + 6 NADH + Propanoyl-CoA + Diphosphate | cytosol | - | (ABAYE_RS13165 or ABAYE_RS18250) and ABAYE_RS06170 and (ABAYE_RS02695 or ABAYE_RS06455 or ABAYE_RS13170) and (ABAYE_RS07455 or ABAYE_RS12385 or ABAYE_RS17245) and (ABAYE_RS02955 or ABAYE_RS05085 or ABAYE_RS10550 or ABAYE_RS11580 or ABAYE_RS11650 or ABAYE_RS11685 or ABAYE_RS11945 or ABAYE_RS11950 or ABAYE_RS13155 or ABAYE_RS14225 or ABAYE_RS15890 or ABAYE_RS17245 or ABAYE_RS18685 or ABAYE_RS18690) and ABAYE_RS15425 and ABAYE_RS17250 | -

Genes: ABAYE_RS13165, ABAYE_RS18250, ABAYE_RS06170, ABAYE_RS02695, ABAYE_RS06455, ABAYE_RS13170, ABAYE_RS07455, ABAYE_RS12385, ABAYE_RS17245, ABAYE_RS02955, ABAYE_RS05085, ABAYE_RS10550, ABAYE_RS11580, ABAYE_RS11650, ABAYE_RS11685, ABAYE_RS11945, ABAYE_RS11950, ABAYE_RS13155, ABAYE_RS14225, ABAYE_RS15890, ABAYE_RS18685, ABAYE_RS18690, ABAYE_RS15425, ABAYE_RS17250

Subsystem: Fatty acid metabolism      (pentadecanoic acid; c15:0)